L-valyl-L-arginyl-4-hydroxy-5-phosphonopentanoate (cpd35978) in ModelSEED biochemistry

formula C16H33N6O8P, charge 0, mass 468.446; SMILES CC(C)[C@H]([NH3+])C(=O)N[C@@H](CCC[NH+]=C(N)N)C(=O)NC(CC(O)CP(=O)([O-])O)C(=O)[O-]; InChIKey NSKXPORKZHLCAF-ADPBJBESSA-N

MetaCyc CPD-16796

Formed in:
- ATP + L-Valine + L-arginyl-4-hydroxy-5-phosphonopentanoate <=> ADP + Phosphate + H+ + L-valyl-L-arginyl-4-hydroxy-5-phosphonopentanoate (rxn44025)
Consumed in:
- L-valyl-L-arginyl-4-hydroxy-5-phosphonopentanoate <=> H2O + L-Val-L-Arg-APPA (rxn45799)